Relations of Homo sapiens LINC00938 in Comparative Toxicogenomics Database, through Pathway Commons

LINC00938 is affected by aflatoxin B1 [PMID 27153756]; butanal [PMID 26079696]; cisplatin [PMID 27594783]; ethanol [PMID 29432896]; fipronil [PMID 28991164]; pentanal [PMID 26079696].